Cd47: innate immunity interactions
Curated in InnateDB. Organism: Mus musculus.

- Cd47 interacts with Sirpa (physical association). coimmunoprecipitation, aorta, PMID 18633106; surface plasmon resonance, PMID 18045614